EC 2.3.1.85: fatty-acid synthase (BRENDA) (part 5 of 5)
Reaction: acetyl-CoA + n malonyl-CoA + 2n NADPH + 2n H+ = a long-chain fatty acid + (n+1) CoA + n CO2 + 2n NADP+

Names used:
- F09E10.3 protein; Caenorhabditis elegans [Gurvitz 2009b]
- FAS; Homo sapiens, Rattus norvegicus, Mus musculus, Omphalotus olearius [Asturias 2006, Lu 2010, Crescenzo 2010, Choi 2010, Lau 2010, Chen 2009, Fujimoto 2009, Antelo 2009]
- FAS-II; Mycobacterium tuberculosis [Molle 2006]
- FASI; Mycobacterium tuberculosis [Ngo 2007]
- FASII; Saccharomyces cerevisiae, Caenorhabditis elegans, Mycobacterium tuberculosis [Gurvitz 2009a, Gurvitz 2009b, Gurvitz 2009c, Gurvitz 2009d]
- FASN; Homo sapiens, Bos taurus [Lupu 2006, Grunt 2009, Kim 2010, Duckett 2009]
- fatty acid synthase; Homo sapiens, Bos taurus, Rattus norvegicus, Mus musculus, Candida parapsilosis, Omphalotus olearius [Grunt 2009, Kim 2010, Lu 2010, Duckett 2009, Crescenzo 2010, Choi 2010, Chen 2009, Fujimoto 2009, Nguyen 2009, Antelo 2009]
- fatty acid synthase I; Mycobacterium tuberculosis [Ngo 2007]
- fatty acid synthase II; Caenorhabditis elegans [Gurvitz 2009d]
- fatty acid synthase type 2 (3-oxoacyl-acyl carrier protein reductase FabG1/Rv1483 is a component of the fatty acid synthase type 2 system); Mycobacterium tuberculosis [Gurvitz 2009c]
- type 2 dissociative FAS; Mycobacterium tuberculosis [Gurvitz 2009c]
- type 2 fatty acid synthase; Saccharomyces cerevisiae [Gurvitz 2009a]
- type 2 fatty acid synthase (3-oxoacyl-acyl carrier protein reductase is a component of the type 2 fatty acid synthase system); Caenorhabditis elegans [Gurvitz 2009b]
- type II fatty acid synthase; Mycobacterium tuberculosis [Molle 2006]

Organism:
- female wistar rat; Rattus norvegicus [Foretz 1999]

KM (mM):
- 0.0005 acetyl-CoA 25°C, pH 7.0, mutant enzyme K1699Q; Homo sapiens [Carlisle-Moore 2005]
- 0.001 malonyl-CoA 25°C, pH 7.0, mutant enzyme K1699Q; Homo sapiens [Carlisle-Moore 2005]
- 0.003 malonyl-CoA 25°C, pH 7.0, mutant enzyme K1699A; Homo sapiens [Carlisle-Moore 2005]
- 0.005 NADPH 25°C, pH 7.0, wild-type enzyme; Homo sapiens [Carlisle-Moore 2005]
- 0.006 malonyl-CoA 25°C, pH 7.0, wild-type enzyme; Homo sapiens [Carlisle-Moore 2005]
- 0.007 acetyl-CoA 25°C, pH 7.0, mutant enzyme K1699A; Homo sapiens [Carlisle-Moore 2005]
- 0.007 acetyl-CoA 25°C, pH 7.0, wild-type enzyme; Homo sapiens [Carlisle-Moore 2005]
- 0.37 NADPH 25°C, pH 7.0, mutant enzyme K1699A; Homo sapiens [Carlisle-Moore 2005]
- 0.4 NADPH 25°C, pH 7.0, mutant enzyme K1699Q; Homo sapiens [Carlisle-Moore 2005]

kcat (1/s):
- 0.3 acetyl-CoA mutant enzyme K1699Q; Homo sapiens [Carlisle-Moore 2005]
- 0.3 malonyl-CoA mutant enzyme K1699Q; Homo sapiens [Carlisle-Moore 2005]
- 0.32 acetyl-CoA mutant enzyme K1699A; Homo sapiens [Carlisle-Moore 2005]
- 0.32 malonyl-CoA mutant enzyme K1699A; Homo sapiens [Carlisle-Moore 2005]
- 2.7 acetyl-CoA wild-type enzyme; Homo sapiens [Carlisle-Moore 2005]
- 2.7 malonyl-CoA wild-type enzyme; Homo sapiens [Carlisle-Moore 2005]

References:
[Foretz 1999] Foretz, M.; Foufelle, F.; Ferre, P. Polyunsaturated fatty acids inhibit fatty acid synthase and spot-14-protein gene expression in cultured rat hepatocytes by a peroxidative mechanism (1999), Biochem. J., 341, 371-376.
[Carlisle-Moore 2005] Carlisle-Moore, L.; Gordon, C.R.; Machutta, C.A.; Miller, W.T.; Tonge, P.J. Substrate recognition by the human fatty-acid synthase (2005), J. Biol. Chem., 280, 42612-42618.
[Asturias 2006] Asturias, F.J. Mammalian fatty acid synthase: X-ray structure of a molecular assembly line (2006), ACS Chem. Biol., 1, 135-138.
[Ngo 2007] Ngo, S.C.; Zimhony, O.; Chung, W.J.; Sayahi, H.; Jacobs, W.R.; Welch, J.T. Inhibition of isolated Mycobacterium tuberculosis fatty acid synthase I by pyrazinamide analogs (2007), Antimicrob. Agents Chemother., 51, 2430-2435.
[Lupu 2006] Lupu, R.; Menendez, J.A. Pharmacological inhibitors of fatty acid synthase (FASN)-catalyzed endogenous fatty acid biogenesis: a new family of anti-cancer agents? (2006), Curr. Pharm. Biotechnol., 7, 483-494.
[Molle 2006] Molle, V.; Brown, A.K.; Besra, G.S.; Cozzone, A.J.; Kremer, L. The condensing activities of the Mycobacterium tuberculosis type II fatty acid synthase are differentially regulated by phosphorylation (2006), J. Biol. Chem., 281, 30094-30103.
[Grunt 2009] Grunt, T.W.; Wagner, R.; Grusch, M.; Berger, W.; Singer, C.F.; Marian, B.; Zielinski, C.C.; Lupu, R. Interaction between fatty acid synthase- and ErbB-systems in ovarian cancer cells (2009), Biochem. Biophys. Res. Commun., 385, 454-459.
[Kim 2010] Kim, K.J.; Kim, H.Y.; Cho, H.K.; Kim, K.H.; Cheong, J. The SDF-1alpha/CXCR4 axis induces the expression of fatty acid synthase via sterol regulatory element binding protein-1 activation in cancer cells (2010), Carcinogenesis, 31, 679-686.
[Gurvitz 2009a] Gurvitz, A. A novel circuit overrides Adr1p control during expression of Saccharomyces cerevisiae 2-trans-enoyl-ACP reductase Etr1p of mitochondrial type 2 fatty acid synthase (2009), FEMS Microbiol. Lett., 297, 255-260.
[Lu 2010] Lu, S.; Archer, M.C. Sp1 coordinately regulates de novo lipogenesis and proliferation in cancer cells (2010), Int. J. Cancer, 126, 416-425.
[Duckett 2009] Duckett, S.K.; Pratt, S.L.; Pavan, E. Corn oil or corn grain supplementation to steers grazing endophyte-free tall fescue. II. Effects on subcutaneous fatty acid content and lipogenic gene expression (2009), J. Anim. Sci., 87, 1120-1128.
[Gurvitz 2009b] Gurvitz, A. Caenorhabditis elegans F09E10.3 encodes a putative 3-oxoacyl-thioester reductase of mitochondrial type 2 fatty acid synthase FASII that is functional in yeast (2009), J. Biomed. Biotechnol., 2009, 235868.
[Crescenzo 2010] Crescenzo, R.; Bianco, F.; Falcone, I.; Prisco, M.; Dulloo, A.G.; Liverini, G.; Iossa, S. Hepatic mitochondrial energetics during catch-up fat after caloric restriction (2010), Metabolism, 59, 1221-1230.
[Gurvitz 2009c] Gurvitz, A. The essential mycobacterial genes, fabG1 and fabG4, encode 3-oxoacyl-thioester reductases that are functional in yeast mitochondrial fatty acid synthase type 2 (2009), Mol. Genet. Genomics, 282, 407-416.
[Choi 2010] Choi, J.S.; Kim, H.; Jung, M.H.; Hong, S.; Song, J. Consumption of barley beta-glucan ameliorates fatty liver and insulin resistance in mice fed a high-fat diet (2010), Mol. Nutr. Food Res., 54, 1004-1013.
[Lau 2010] Lau, D.S.; Archer, M.C. The 10t,12c isomer of conjugated linoleic acid inhibits fatty acid synthase expression and enzyme activity in human breast, colon, and prostate cancer cells (2010), Nutr. Cancer, 62, 116-121.
[Chen 2009] Chen, Q.; Reimer, R.A. Dairy protein and leucine alter GLP-1 release and mRNA of genes involved in intestinal lipid metabolism in vitro (2009), Nutrition, 25, 340-349.
[Fujimoto 2009] Fujimoto, T.; Miyasaka, K.; Koyanagi, M.; Tsunoda, T.; Baba, I.; Doi, K.; Ohta, M.; Kato, N.; Sasazuki, T.; Shirasawa, S. Altered energy homeostasis and resistance to diet-induced obesity in KRAP-deficient mice (2009), PLoS One, 4, e4240.
[Gurvitz 2009d] Gurvitz, A. A C. elegans model for mitochondrial fatty acid synthase II: the longevity-associated gene W09H1.5/mecr-1 encodes a 2-trans-enoyl-thioester reductase (2009), PLoS ONE, 4, e7791.
[Nguyen 2009] Nguyen, L.N.; Trofa, D.; Nosanchuk, J.D. Fatty acid synthase impacts the pathobiology of Candida parapsilosis in vitro and during mammalian infection (2009), PLoS ONE, 4, e8421.
[Antelo 2009] Antelo, L.; Schlipp, A.; Hof, C.; Eisfeld, K.; Berg, H.; Hornbogen, T.; Zocher, R.; Anke, H. The fatty acid synthase of the basidiomycete Omphalotus olearius is a single polypeptide (2009), Z. Naturforsch. C, 64, 244-250.